A KEGG ortholog group

Pathways
* Alzheimer disease (map05010)

Functional classification
* KEGG Orthology (KO) > Brite Hierarchies > Protein families: metabolism > Peptidases and inhibitors
* Enzymes > 3. Hydrolases > 3.4  Acting on peptide bonds (peptidases) > 3.4.23  Aspartic endopeptidases > 3.4.23.45  memapsin 1
* Peptidases and inhibitors > Aspartic peptidases > Family A1: pepsin family

Name of this ortholog: beta-site APP-cleaving enzyme 2 (memapsin 1)
KEGG ortholog K07747
Symbol: BACE2
EC: 3.4.23.45

Genes in model organisms
* Homo sapiens (human): BACE2
* Mus musculus (house mouse): Bace2
* Rattus norvegicus (rat): Bace2
* Danio rerio (zebrafish): bace2

References
* Hussain I et al. ASP1 (BACE2) cleaves the amyloid precursor protein at the beta-secretase site. Mol Cell Neurosci 16:609-19 (2000) doi:10.1006/mcne.2000.0884
